Organism: Fragaria ananassa (Strawberry) (Fragaria chiloensis x Fragaria virginiana)

Member: (3S,6E)-nerolidol synthase 1, UniProt P0CV94, EC 4.2.3.48
  (2E,6E)-farnesyl diphosphate + H2O = (3S,6E)-nerolidol + diphosphate [RHEA:27530] PMID:14630967, PMID:15522848
  Cofactors: Mg(2+), Mn(2+)
  Location: Cytoplasm, cytosol
  Function: Involved in monoterpene (C10) and sesquiterpene (C15) biosynthesis. Converts geranyl diphosphate (GPP) into S-linalool and farnesyl diphosphate (FPP) into (3S)-E-nerolidol. Exclusively present and highly expressed in the fruit of cultivated (octaploid) varieties.
Member: (3S,6E)-nerolidol synthase 2, chloroplastic/mitochondrial, UniProt P0CV95, EC 4.2.3.48
  (2E,6E)-farnesyl diphosphate + H2O = (3S,6E)-nerolidol + diphosphate [RHEA:27530] PMID:15522848
  Cofactors: Mg(2+), Mn(2+)
  Location: Mitochondrion. Plastid, chloroplast
  Function: Involved in monoterpene (C10) and sesquiterpene (C15) biosynthesis. Converts geranyl diphosphate (GPP) into linalool and farnesyl diphosphate (FPP) into nerolidol.

Pathway: terpenoid biosynthesis (secondary metabolite biosynthesis) in Fragaria ananassa (Strawberry) (Fragaria chiloensis x Fragaria virginiana).
